Reactions with no subsystem in Corynebacterium striatum (part 6 of 8)
Subsystem of iCstr1115FB23 (BioModels MODEL2304270002), a genome-scale metabolic model of Corynebacterium striatum. It holds 1047 reactions and 419 genes.

- H2O + Lactose -> D-Galactose + D-Glucose in the default. B-galactosidase (EC 3.2.1.108, 3.2.1.23), no gene assigned. Rhea 10076, 10077; KEGG R01100, R06114; MetaNetX MNXR101000.
- ATP + D-Galactose + H2O -> ADP + D-Galactose + H+ + Phosphate in the default. D-galactose transport via ABC system (periplasm) (EC 3.6.3.17), encoded by I6I72_RS10010 [I6I72_10010]. MetaNetX MNXR100023.
- D-Galactose (gal_p) + H+ (h_p) -> D-Galactose (gal_c) + H+ (h_c) in the default. D-galactose transport in via proton symport (periplasm), encoded by I6I72_RS09815 [I6I72_09815]. Rhea 29019, 29020; MetaNetX MNXR100026.
- ATP + D-Glucose + H2O -> ADP + D-Glucose + H+ + Phosphate in the default. D-glucose transport via ABC system (periplasm) (EC 3.6.3.17), encoded by I6I72_RS10010 [I6I72_10010]. MetaNetX MNXR100236.
- D-Glucose (glc__D_p) + H+ (h_p) -> D-Glucose (glc__D_c) + H+ (h_c) in the default. D-glucose transport in via proton symport (periplasm), encoded by I6I72_RS09815 [I6I72_09815]. MetaNetX MNXR100238.
- Lactose (lcts_e) <-> Lactose (lcts_p) in the default. Lactose transport via diffusion (extracellular to periplasm), no gene assigned. MetaNetX MNXR101027.
- Leucylleucine (leuleu_e) <-> Leucylleucine (leuleu_p) in the default. Leucylleucine transport via diffusion  extracellular to periplasm, no gene assigned.
- ATP + H2O + Leucylleucine -> ADP + H+ + Leucylleucine + Phosphate in the default. L leucylleucine  leuleu  transport via ABC system  periplasm, encoded by (I6I72_RS10795 [I6I72_10795] and I6I72_RS10800 [I6I72_10800]) or (I6I72_RS10795 [I6I72_10795] and I6I72_RS10800 [I6I72_10800] and I6I72_RS10805 [I6I72_10805]).
- ATP + H2O + L-Leucine -> ADP + H+ + L-Leucine + Phosphate in the default. L-leucine transport via ABC system, encoded by I6I72_RS12860 [I6I72_12860] or I6I72_RS13285 [I6I72_13285] or I6I72_RS13280 [I6I72_13280]. Rhea 29807, 29808; MetaNetX MNXR101054.
- ATP + H2O + L-Leucine -> ADP + H+ + L-Leucine + Phosphate in the default. L-leucine transport via ABC system (periplasm), encoded by I6I72_RS12860 [I6I72_12860] or gluA [I6I72_12500]. Rhea 29807, 29808; MetaNetX MNXR101054.
- H+ (h_e) + L-Leucine (leu__L_e) -> H+ (h_c) + L-Leucine (leu__L_c) in the default. L leucine reversible transport via proton symport, encoded by I6I72_RS07355 [I6I72_07355] or I6I72_RS03565 [I6I72_03565] or brnQ [I6I72_10820] or (I6I72_RS07350 [I6I72_07350] and I6I72_RS07355 [I6I72_07355]). MetaNetX MNXR101055.
- H+ (h_e) + Lipoate (lipoate_e) -> H+ (h_c) + Lipoate (lipoate_c) in the default. Lipoate transport via proton symport, encoded by I6I72_RS02005 [I6I72_02005].
- ATP + H+ + Lipoate -> Lipoyl-AMP + Diphosphate in the default. Lipoate-ATP adenylate transferase, encoded by I6I72_RS02005 [I6I72_02005].
- Lipoyl-AMP -> AMP + Lipoate (protein bound) in the default. Lipoyl-adenylate protein ligase, encoded by I6I72_RS02005 [I6I72_02005]. MetaNetX MNXR101080.
- ATP + H2O + Lysine-glutamine-glycine tripeptide -> ADP + H+ + Lysine-glutamine-glycine tripeptide + Phosphate in the default. Tripeptide transport, encoded by I6I72_RS10520 [I6I72_10520].
- H2O + Lysine-glutamine-glycine tripeptide -> L-Glutamate + Glycine + L-Lysine in the default. Aminopeptidase, encoded by I6I72_RS13265 [I6I72_13265].
- H+ (h_e) + L-Lysine (lys__L_c) -> H+ (h_c) + L-Lysine (lys__L_e) in the default. L lysine transport out via proton antiport reversible, encoded by I6I72_RS01210 [I6I72_01210]. MetaNetX MNXR101267.
- ATP + H2O + L-Lysine -> ADP + H+ + L-Lysine + Phosphate in the default. L-lysine transport via ABC system (EC 3.6.3.21), encoded by I6I72_RS12860 [I6I72_12860] or I6I72_RS13285 [I6I72_13285] or I6I72_RS13280 [I6I72_13280]. Rhea 29887, 29888; MetaNetX MNXR101265.
- L-Lysine (lys__L_e) <-> L-Lysine (lys__L_c) in the default. LYStiDF, encoded by I6I72_RS03565 [I6I72_03565]. MetaNetX MNXR101269.
- L-Lysine (lys__L_e) <-> L-Lysine (lys__L_p) in the default. L-lysine transport via diffusion (extracellular to periplasm), no gene assigned. MetaNetX MNXR101269.
- ATP + H2O + L-Lysine -> ADP + H+ + L-Lysine + Phosphate in the default. L-lysine transport via ABC system (periplasm) (EC 3.6.3.21), encoded by gluA [I6I72_12500] or I6I72_RS13280 [I6I72_13280] or (I6I72_RS13285 [I6I72_13285] and I6I72_RS13280 [I6I72_13280]). Rhea 29887, 29888; MetaNetX MNXR101265.
- H+ (h_e) + L-Lactate (lac__L_e) -> H+ (h_c) + L-Lactate (lac__L_c) in the default. L lactate reversible transport via proton symport, encoded by I6I72_RS01595 [I6I72_01595]. Rhea 29415, 29416; MetaNetX MNXR101277.
- L-Lactate (lac__L_e) <-> L-Lactate (lac__L_p) in the default. L-lactate transport via diffusion (extracellular to periplasm), no gene assigned. Rhea 34987, 34988; MetaNetX MNXR100999.
- H+ (h_p) + L-Lactate (lac__L_p) -> H+ (h_c) + L-Lactate (lac__L_c) in the default. L-lactate reversible transport via proton symport (periplasm), encoded by I6I72_RS01595 [I6I72_01595]. Rhea 29415, 29416; MetaNetX MNXR101277.
- ATP + H2O + Maltoheptaose -> ADP + H+ + Maltoheptaose + Phosphate in the default. MALTHPabc, encoded by I6I72_RS03950 [I6I72_03950] and I6I72_RS03945 [I6I72_03945]. MetaNetX MNXR101352.
- Maltoheptaose + Phosphate <-> D-Glucose 1-phosphate + Maltohexaose in the default. Maltodextrin phosphorylase (maltoheptaose) (EC 2.4.1.1), encoded by I6I72_RS11935 [I6I72_11935]. MetaNetX MNXR101634.
- D-Glucose 1-phosphate + H2O -> D-Glucose + Phosphate in the default. Glucose-1-phosphatase (EC 3.1.3.10), encoded by I6I72_RS08455 [I6I72_08455] or I6I72_RS06705 [I6I72_06705]. Rhea 19933, 19934; KEGG R00304; MetaNetX MNXR99844.
- Maltopentaose + Phosphate <-> D-Glucose 1-phosphate + Maltotetraose in the default. Maltodextrin phosphorylase (maltopentaose) (EC 2.4.1.1), encoded by I6I72_RS11935 [I6I72_11935]. Rhea 29647, 29648; MetaNetX MNXR101632.
- Maltohexaose + Phosphate <-> D-Glucose 1-phosphate + Maltopentaose in the default. Maltodextrin phosphorylase (maltohexaose) (EC 2.4.1.1), encoded by I6I72_RS11935 [I6I72_11935]. Rhea 29683, 29684; MetaNetX MNXR101633.
- Maltose + Maltopentaose -> D-Glucose + Maltohexaose in the default. Amylomaltase (maltopentaose) (EC 2.4.1.25), encoded by malQ [I6I72_10900]. MetaNetX MNXR95802.
- Maltose + Maltohexaose -> D-Glucose + Maltoheptaose in the default. Amylomaltase (maltohexaose) (EC 2.4.1.25), encoded by malQ [I6I72_10900]. MetaNetX MNXR95803.
- Maltose + Maltotetraose -> D-Glucose + Maltopentaose in the default. Amylomaltase (maltotetraose) (EC 2.4.1.25), encoded by malQ [I6I72_10900]. MetaNetX MNXR95801.
- H2O + Maltotetraose -> D-Glucose + Maltotriose in the default. Maltodextrin glucosidase (maltotetraose), encoded by I6I72_RS03215 [I6I72_03215]. MetaNetX MNXR101620.
- Maltose + Maltotriose -> D-Glucose + Maltotetraose in the default. Amylomaltase (maltotriose) (EC 2.4.1.25), encoded by malQ [I6I72_10900]. MetaNetX MNXR95800.
- H2O + Maltotriose -> D-Glucose + Maltose in the default. Maltodextrin glucosidase (maltotriose) (EC 3.2.1.20), encoded by I6I72_RS03215 [I6I72_03215]. MetaNetX MNXR101619.
- Trehalose <-> Maltose in the default. Maltose trehalose isomerase (EC 5.4.99.16), encoded by treS [I6I72_03965]. Rhea 15145, 15146; KEGG R01557, R06218; MetaNetX MNXR101757.
- ATP + H2O + Maltose -> ADP + H+ + Maltose + Phosphate in the default. Maltose transport via ABC system (EC 3.6.3.19), encoded by I6I72_RS03935 [I6I72_03935] or (I6I72_RS03940 [I6I72_03940] and I6I72_RS03950 [I6I72_03950] and I6I72_RS03945 [I6I72_03945]). Rhea 22132, 22133; MetaNetX MNXR101362.
- H+ (h_e) + L-Malate (mal__L_e) -> H+ (h_c) + L-Malate (mal__L_c) in the default. L malate reversible transport via proton symport, encoded by I6I72_RS01390 [I6I72_01390]. MetaNetX MNXR101372.
- L-Malate (mal__L_e) + Sodium (na1_e) -> L-Malate (mal__L_c) + Sodium (na1_c) in the default. Namalate symporter, encoded by I6I72_RS06415 [I6I72_06415]. MetaNetX MNXR101368.
- L-Malate (mal__L_e) + Sodium (na1_e) -> L-Malate (mal__L_p) + Sodium (na1_p) in the default. Na+/malate symporter, no gene assigned. MetaNetX MNXR101368.
- 3 H+ (h_p) + L-Malate (mal__L_p) -> 3 H+ (h_c) + L-Malate (mal__L_c) in the default. Malate transport via proton symport (3 H) (periplasm), encoded by I6I72_RS00030 [I6I72_00030] or I6I72_RS00465 [I6I72_00465]. MetaNetX MNXR101371.
- D-Mannose + Phosphoenolpyruvate -> D-Mannose 6-phosphate + Pyruvate in the default. D-mannose transport via PEP:Pyr PTS, encoded by I6I72_RS03740 [I6I72_03740] or (I6I72_RS12560 [I6I72_12560] and ptsP [I6I72_12575]) or (I6I72_RS12560 [I6I72_12560] and ptsP [I6I72_12575] and I6I72_RS03740 [I6I72_03740]). MetaNetX MNXR101401.
- H2O + D-Mannose 6-phosphate -> D-Mannose + Phosphate in the default. Mannose 6-phosphate phosphatase, encoded by I6I72_RS08455 [I6I72_08455]. Rhea 28554, 28555; MetaNetX MNXR101671.
- 5-Methylcytosine (5mcsn_e) <-> 5-Methylcytosine (5mcsn_p) in the default. Cytosine transport in via diffusion, no gene assigned.
- 5-Methylcytosine (5mcsn_p) + H+ (h_p) -> 5-Methylcytosine (5mcsn_c) + H+ (h_c) in the default. Cytosine transport in via proton symport  periplasm, no gene assigned.
- 3-Methylbut-2-enoyl-CoA + ATP + Bicarbonate -> 3-Methylglutaconyl-CoA + ADP + Phosphate + H+ in the default. MCTC_1, encoded by I6I72_RS11780 [I6I72_11780].
- 3-Methylglutaconyl-CoA + H2O <-> Hydroxymethylglutaryl CoA in the default. Methylglutaconyl-CoA hydratase (EC 4.2.1.18), no gene assigned. MetaNetX MNXR101513.
- Hydroxymethylglutaryl CoA -> Acetoacetate + Acetyl-CoA in the default. HMGL_2, encoded by I6I72_RS07990 [I6I72_07990] or I6I72_RS08000 [I6I72_08000].
- 2-C-methyl-D-erythritol 2,4-cyclodiphosphate + NADPH + 3 H+ -> 1-hydroxy-2-methyl-2-(E)-butenyl 4-diphosphate + H2O + NADP+ in the default. 2C-methyl-D-erythritol 2,4 cyclodiphosphate dehydratase, no gene assigned. MetaNetX MNXR101451.
- 1-hydroxy-2-methyl-2-(E)-butenyl 4-diphosphate + NADH -> Dimethylallyl diphosphate + H2O + NAD+ + 2 H+ in the default. 1-hydroxy-2-methyl-2-(E)-butenyl 4-diphosphate reductase (dmpp) (EC 1.17.1.2), encoded by rpsA [I6I72_13320] or I6I72_RS02085 [I6I72_02085]. MetaNetX MNXR97524.
- 1-hydroxy-2-methyl-2-(E)-butenyl 4-diphosphate + NADH -> H2O + Isopentenyl diphosphate + NAD+ + 2 H+ in the default. 1-hydroxy-2-methyl-2-(E)-butenyl 4-diphosphate reductase (ipdp) (EC 1.17.1.2), encoded by rpsA [I6I72_13320]. MetaNetX MNXR100874.
- Melibiose (melib_e) <-> Melibiose (melib_p) in the default. Melibiose transport via diffusion (extracellular to periplasm), no gene assigned. MetaNetX MNXR138589.
- ATP + H2O + D-Methionine -> ADP + H+ + D-Methionine + Phosphate in the default. D-methionine transport via ABC system, encoded by ftsE [I6I72_03185] or I6I72_RS05980 [I6I72_05980] or I6I72_RS04375 [I6I72_04375] or (I6I72_RS04370 [I6I72_04370] and I6I72_RS04380 [I6I72_04380] and I6I72_RS04375 [I6I72_04375]). Rhea 29767, 29768; MetaNetX MNXR101472.
- FAD + H2O + D-Methionine -> 2-keto-4-methylthiobutyrate + FADH2 + Ammonium + 2 H+ in the default. D Amino acid dehydrogenase  D met, encoded by I6I72_RS12715 [I6I72_12715].
- ATP + H2O + L-Methionine Sulfoxide -> ADP + H+ + L-Methionine Sulfoxide + Phosphate in the default. L-Methionine S-oxide transport via ABC system, encoded by I6I72_RS04370 [I6I72_04370].
- ATP + H2O + L-methionine-R-sulfoxide -> ADP + H+ + L-methionine-R-sulfoxide + Phosphate in the default. L-Methionine R-oxide transport via ABC system, encoded by I6I72_RS04370 [I6I72_04370].
- L-methionine-R-sulfoxide + Reduced thioredoxin -> H2O + L-Methionine + Oxidized thioredoxin in the default. L-methionine-R-sulfoxide reductase (EC 1.8.4.14), encoded by trxA [I6I72_07300] or trxA [I6I72_08225] or msrB [I6I72_12940] or (trxA [I6I72_07300] and msrA [I6I72_08365]) or (trxA [I6I72_08225] and msrA [I6I72_08365]). KEGG R07608; MetaNetX MNXR138594.
- H+ + NADPH + Oxidized thioredoxin -> NADP+ + Reduced thioredoxin in the default. Thioredoxin reductase (NADPH) (EC 1.6.4.5, 1.8.1.9), encoded by trxA [I6I72_07300] or trxB [I6I72_07305] or trxA [I6I72_08225]. KEGG R02016; MetaNetX MNXR104766.
- Adenosine 5'-phosphosulfate + Reduced thioredoxin -> AMP + 2 H+ + Sulfite + Oxidized thioredoxin in the default. Adenosine 5'-phosphosulfate reductase; (EC 1.8.4.10), encoded by trxA [I6I72_07300] or trxA [I6I72_08225] or I6I72_RS08820 [I6I72_08820]. KEGG R07176; MetaNetX MNXR95901.
- Hydrogen peroxide + Reduced thioredoxin -> 2 H2O + Oxidized thioredoxin in the default. Hydrogen peroxide reductase (thioredoxin) (EC 1.11.1.15, 1.11.1.16), encoded by trxA [I6I72_07300] or trxA [I6I72_08225] or bcp [I6I72_10035] or I6I72_RS12615 [I6I72_12615] or (trxA [I6I72_07300] and bcp [I6I72_10035]) or (trxA [I6I72_07300] and I6I72_RS12615 [I6I72_12615]). MetaNetX MNXR104815.
- ATP + H2O + L-Methionine -> ADP + H+ + L-Methionine + Phosphate in the default. L-methionine transport via ABC system, encoded by I6I72_RS12860 [I6I72_12860] or I6I72_RS13285 [I6I72_13285] or I6I72_RS04380 [I6I72_04380] or I6I72_RS05980 [I6I72_05980] or I6I72_RS04375 [I6I72_04375] or I6I72_RS13280 [I6I72_13280] or (I6I72_RS04370 [I6I72_04370] and I6I72_RS04375 [I6I72_04375]) or (I6I72_RS04380 [I6I72_04380] and I6I72_RS04375 [I6I72_04375]) or (I6I72_RS04370 [I6I72_04370] and I6I72_RS04380 [I6I72_04380] and I6I72_RS04375 [I6I72_04375]). Rhea 29779, 29780; MetaNetX MNXR101489.
- L-Methionine (met__L_e) <-> L-Methionine (met__L_p) in the default. L-methionine transport via diffusion (extracellular to periplasm), no gene assigned. MetaNetX MNXR101493.
- ATP + H2O + L-Methionine -> ADP + H+ + L-Methionine + Phosphate in the default. L-methionine transport via ABC system (periplasm), encoded by I6I72_RS04375 [I6I72_04375] or gluA [I6I72_12500]. Rhea 29779, 29780; MetaNetX MNXR101489.
- Fumarate (fum_e) + Sodium (na1_e) -> Fumarate (fum_c) + Sodium (na1_c) in the default. Na+/fumarate symporter, encoded by I6I72_RS06415 [I6I72_06415].
- Magnesium (mg2_c) <-> Magnesium (mg2_e) in the default. Magnesium transport in/out via permease (no H+), encoded by corA [I6I72_00315]. Rhea 29827, 29828; MetaNetX MNXR101507.
- D-Mannitol + Phosphoenolpyruvate -> D-Mannitol 1-phosphate + Pyruvate in the default. Mannitol transport via PEP:Pyr PTS, encoded by I6I72_RS12560 [I6I72_12560] and ptsP [I6I72_12575]. MetaNetX MNXR101677.
- 2 Undecaprenyl-diphospho-N-acetylmuramoyl-(N-acetylglucosamine)-L-ala-D-glu-meso-2,6-diaminopimeloyl-D-ala-D-ala -> Two linked disacharide pentapeptide murein units (uncrosslinked, middle of chain) + 2 Undecaprenyl diphosphate in the default. Murein polymerizing transglycosylase, encoded by murJ [I6I72_07325] or I6I72_RS06140 [I6I72_06140] or (murJ [I6I72_07325] and I6I72_RS11660 [I6I72_11660]) or (murJ [I6I72_07325] and I6I72_RS06140 [I6I72_06140]) or (murJ [I6I72_07325] and I6I72_RS11660 [I6I72_11660] and I6I72_RS06140 [I6I72_06140]). MetaNetX MNXR143249.
- Two linked disacharide pentapeptide murein units (uncrosslinked, middle of chain) -> D-Alanine + Two disacharide linked murein units, pentapeptide crosslinked tetrapeptide (A2pm->D-ala) (middle of chain) in the default. Murein crosslinking transpeptidase 1A:(A2pm->D-ala) (periplasm), encoded by I6I72_RS07055 [I6I72_07055] or I6I72_RS06140 [I6I72_06140]. MetaNetX MNXR101426.
- H2O + Two disacharide linked murein units, pentapeptide crosslinked tetrapeptide (A2pm->D-ala) (middle of chain) -> D-Alanyl-D-alanine + Two disacharide linked murein units, tripeptide crosslinked tetrapeptide (A2pm->D-ala) (middle of chain) in the default. Murein L,D-carboxypeptidase (murein5px4p) (periplasm) (EC 3.4.17.13), no gene assigned. MetaNetX MNXR143237.
- D-Alanyl-D-alanine + ATP + H2O -> ADP + D-Alanyl-D-alanine + H+ + Phosphate in the default. D-alanyl-D-alanine (DalaDala) transport via ABC system (periplasm), encoded by I6I72_RS10325 [I6I72_10325] or (I6I72_RS10795 [I6I72_10795] and I6I72_RS10800 [I6I72_10800]) or (I6I72_RS05850 [I6I72_05850] and I6I72_RS10325 [I6I72_10325]) or (I6I72_RS05855 [I6I72_05855] and I6I72_RS10805 [I6I72_10805]) or (I6I72_RS10795 [I6I72_10795] and I6I72_RS10800 [I6I72_10800] and I6I72_RS10805 [I6I72_10805]). MetaNetX MNXR95677.
- D-Alanyl-D-alanine + H2O -> 2 D-Alanine in the default. D-alanine-D-alanine dipeptidase (EC 3.4.13.22), encoded by I6I72_RS04125 [I6I72_04125]. Rhea 20661, 20662; KEGG R07651; MetaNetX MNXR95675.
- D-Alanyl-D-alanine + ATP + UDP-N-acetylmuramoyl-L-alanyl-D-gamma-glutamyl-meso-2,6-diaminopimelate -> ADP + H+ + Phosphate + UDP-N-acetylmuramoyl-L-alanyl-D-glutamyl-meso-2,6-diaminopimeloyl-D-alanyl-D-alanine in the default. UDP-N-acetylmuramoyl-L-alanyl-D-glutamyl-meso-2,6-diaminopimeloyl-D-alanyl-D-alanine synthetase (EC 6.3.2.10), encoded by I6I72_RS11645 [I6I72_11645]. MetaNetX MNXR105094.
- H2O + Two disacharide linked murein units, tripeptide crosslinked tetrapeptide (A2pm->D-ala) (middle of chain) -> Two linked disacharide tetrapeptide and tripeptide murein units (uncrosslinked, middle of chain) in the default. Murein D,D-endopeptidase (murein3px4p) (periplasm), encoded by I6I72_RS00560 [I6I72_00560] or I6I72_RS02820 [I6I72_02820] or I6I72_RS11550 [I6I72_11550]. MetaNetX MNXR101435.
- Two linked disacharide tetrapeptide and tripeptide murein units (uncrosslinked, middle of chain) -> N-Acetyl-D-glucosamine(anhydrous)N-Acetylmuramyl-tripeptide + N-Acetyl-D-glucosamine(anhydrous)N-Acetylmuramyl-tetrapeptide in the default. Murein lytic transglycosylase (murein4p3p) (periplasm), encoded by mltG [I6I72_13230]. MetaNetX MNXR143246.
- N-Acetyl-D-glucosamine(anhydrous)N-Acetylmuramyl-tripeptide + H2O -> L-alanine-D-glutamate-meso-2,6-diaminoheptanedioate + N-Acetyl-D-glucosamine(anhydrous)N-Acetylmuramic acid in the default. N-Acetyl-D-glucosamine(anhydrous)N-Acetylmuramyl-tripeptide amidase (periplasm), no gene assigned. MetaNetX MNXR95543.
- L-alanine-D-glutamate-meso-2,6-diaminoheptanedioate + ATP + H2O -> L-alanine-D-glutamate-meso-2,6-diaminoheptanedioate + ADP + H+ + Phosphate in the default. Tripeptide (LalaDgluMdap) transport via ABC system (periplasm), encoded by I6I72_RS10790 [I6I72_10790] or I6I72_RS05850 [I6I72_05850] or I6I72_RS05865 [I6I72_05865]. MetaNetX MNXR94970.
- L-alanine-D-glutamate-meso-2,6-diaminoheptanedioate + ATP + UDP-N-acetylmuramate -> ADP + H+ + Phosphate + UDP-N-acetylmuramoyl-L-alanyl-D-gamma-glutamyl-meso-2,6-diaminopimelate in the default. UDP-N-acetylmuramate:L-alanyl-gamma-D-glutamyl-meso-diaminopimelate ligase, no gene assigned. MetaNetX MNXR143440.
- N-Acetyl-D-glucosamine(anhydrous)N-Acetylmuramyl-tetrapeptide + H2O -> D-Alanine + N-Acetyl-D-glucosamine(anhydrous)N-Acetylmuramyl-tripeptide in the default. N-Acetyl-D-glucosamine(anhydrous)N-Acetylmuramyl-tetrapeptide L,D-carboxypeptidase (periplasmic), encoded by I6I72_RS11550 [I6I72_11550]. MetaNetX MNXR95547.
- Two linked disacharide pentapeptide murein units (uncrosslinked, middle of chain) -> D-Alanyl-D-alanine + Two disacharide linked murein units, pentapeptide corsslinked tripeptide (A2pm->A2pm) (middle of chain) in the default. Murein crosslinking transpeptidase 1B:(A2pm->A2pm) (periplasm), encoded by I6I72_RS07055 [I6I72_07055] or I6I72_RS06140 [I6I72_06140]. MetaNetX MNXR143204.
- H2O + Two disacharide linked murein units, pentapeptide corsslinked tripeptide (A2pm->A2pm) (middle of chain) -> D-Alanyl-D-alanine + Two disacharide linked murein units, tripeptide crosslinked tripeptide (A2pm->A2pm) (middle of chain) in the default. Murein L,D-carboxypeptidase (murein5px3p) (periplasm) (EC 3.4.17.13), no gene assigned. MetaNetX MNXR143241.
- H2O + Two disacharide linked murein units, tripeptide crosslinked tripeptide (A2pm->A2pm) (middle of chain) -> Two linked disacharide tripeptide murein units (uncrosslinked, middle of chain) in the default. Murein L,D-endopeptidase (murein3px3p) (periplasm), encoded by I6I72_RS02820 [I6I72_02820]. MetaNetX MNXR143242.
- Two linked disacharide tripeptide murein units (uncrosslinked, middle of chain) -> 2 N-Acetyl-D-glucosamine(anhydrous)N-Acetylmuramyl-tripeptide in the default. Murein lytic transglycosylase (murein3p3p) (periplasm), encoded by mltG [I6I72_13230]. MetaNetX MNXR143247.
- Two linked disacharide pentapeptide murein units (uncrosslinked, middle of chain) + Undecaprenyl-diphospho-N-acetylmuramoyl-(N-acetylglucosamine)-L-ala-D-glu-meso-2,6-diaminopimeloyl-D-ala-D-ala -> Three linked disacharide pentapeptide murein units (uncrosslinked, middle of chain) + Undecaprenyl diphosphate in the default. Murein polymerizing transglycosylase 2 (three linked units), encoded by murJ [I6I72_07325] or I6I72_RS06140 [I6I72_06140] or (murJ [I6I72_07325] and I6I72_RS11660 [I6I72_11660]) or (murJ [I6I72_07325] and I6I72_RS06140 [I6I72_06140]) or (murJ [I6I72_07325] and I6I72_RS11660 [I6I72_11660] and I6I72_RS06140 [I6I72_06140]). MetaNetX MNXR143250.
- Three linked disacharide pentapeptide murein units (uncrosslinked, middle of chain) -> 2 D-Alanine + Three disacharide linked murein units (pentapeptide crosslinked tetrapeptide (A2pm->D-ala) tetrapeptide corsslinked tetrapeptide (A2pm->D-ala)) (middle of chain) in the default. Murein crosslinking transpeptidase 1A:(A2pm->D-ala) (periplasm), encoded by I6I72_RS07055 [I6I72_07055] or I6I72_RS06140 [I6I72_06140]. MetaNetX MNXR143205.
- H2O + Three disacharide linked murein units (pentapeptide crosslinked tetrapeptide (A2pm->D-ala) tetrapeptide corsslinked tetrapeptide (A2pm->D-ala)) (middle of chain) -> D-Alanine + Three disacharide linked murein units (tetrapeptide crosslinked tetrapeptide (A2pm->D-ala) & tetrapeptide corsslinked tetrapeptide (A2pm->D-ala)) (middle of chain) in the default. Murein D,D-carboxypeptidase (murein5px4px4p) (periplasm) (EC 3.4.16.4), no gene assigned. MetaNetX MNXR143207.
- H2O + Three disacharide linked murein units (tetrapeptide crosslinked tetrapeptide (A2pm->D-ala) & tetrapeptide corsslinked tetrapeptide (A2pm->D-ala)) (middle of chain) -> Three disacharide linked murein units (tetrapeptide crosslinked tetrapeptide (A2pm->D-ala), one uncrosslinked tetrapaptide) (middle of chain) in the default. Murein D,D-endopeptidase (murein4px4px4p) (periplasm), encoded by I6I72_RS00560 [I6I72_00560] or I6I72_RS02820 [I6I72_02820] or I6I72_RS11550 [I6I72_11550]. MetaNetX MNXR143211.
- Three disacharide linked murein units (tetrapeptide crosslinked tetrapeptide (A2pm->D-ala), one uncrosslinked tetrapaptide) (middle of chain) -> N-Acetyl-D-glucosamine(anhydrous)N-Acetylmuramyl-tetrapeptide + Two disacharide linked murein units, tetrapeptide corsslinked tetrapeptide (A2pm->D-ala) (middle of chain) in the default. Murein lytic transglycosylase (murein4px4p4p) (periplasm), encoded by mltG [I6I72_13230]. MetaNetX MNXR143248.
- H2O + Two disacharide linked murein units, tetrapeptide corsslinked tetrapeptide (A2pm->D-ala) (middle of chain) -> Two linked disacharide tetrapeptide murein units (uncrosslinked, middle of chain) in the default. Murein D,D-endopeptidase (murein4px4p) (periplasm), encoded by I6I72_RS00560 [I6I72_00560] or I6I72_RS02820 [I6I72_02820] or I6I72_RS11550 [I6I72_11550]. MetaNetX MNXR143210.
- Two linked disacharide tetrapeptide murein units (uncrosslinked, middle of chain) -> 2 N-Acetyl-D-glucosamine(anhydrous)N-Acetylmuramyl-tetrapeptide in the default. Murein lytic transglycosylase (murein4p4p) (periplasm), encoded by mltG [I6I72_13230]. MetaNetX MNXR143245.
- H+ + NADH + Ubiquinone-8 -> NAD+ + Ubiquinol-8 in the default. NADH dehydrogenase (ubiquinone-8 ), encoded by I6I72_RS00330 [I6I72_00330]. Rhea 29107, 29108; MetaNetX MNXR101872.
- H2O + NADH -> (R)-NADHX in the default. NADH hydratase, spontaneous (no gene).
- Adenosine 5'-(3-{5-[(2S)-5-carbamoyl-2-hydroxy-3,4-dihydropyridin-1-yl]-5-deoxy-?-D-ribofuranosyl} dihydrogen diphosphate) <-> (R)-NADHX in the default. NADHX epimerase, encoded by I6I72_RS08105 [I6I72_08105].
- Hydrogen peroxide + H+ + NADH -> 2 H2O + NAD+ in the default. NADH peroxidase (EC 1.11.1.1), encoded by I6I72_RS12615 [I6I72_12615]. Rhea 18509, 18510; KEGG R00090; MetaNetX MNXR101879.
- ADP + Adenosine 5'-(3-{5-[(2S)-5-carbamoyl-2-hydroxy-3,4-dihydropyridin-1-yl]-5-deoxy-?-D-ribofuranosyl} dihydrogen diphosphate) -> AMP + H+ + NADH + Phosphate in the default. NADHX dehydratase, encoded by I6I72_RS08105 [I6I72_08105].
- H2O + NADPH -> (R)-NADPHX in the default. NADPH hydratase, spontaneous (no gene).
- (R)-NADPHX <-> (S)-NADPHX in the default. NADPHX epimerase, encoded by I6I72_RS08105 [I6I72_08105].
- ADP + (S)-NADPHX -> AMP + H+ + NADPH + Phosphate in the default. NADPHX dehydratase, encoded by I6I72_RS08105 [I6I72_08105].
- H+ + NADPH + Ubiquinone-8 -> NADP+ + Ubiquinol-8 in the default. NADPH Quinone Reductase (Ubiquinone-8), encoded by I6I72_RS00675 [I6I72_00675]. Rhea 29111, 29112; MetaNetX MNXR101891.
- ATP + H2O + Sodium -> ADP + H+ + Sodium + Phosphate in the default. NAabc, encoded by I6I72_RS12860 [I6I72_12860].
- ATP + H2O + Sodium -> ADP + H+ + Sodium + Phosphate in the default. Sodium transport out via ABC system (EC 3.6.3.15, 3.6.3.7), encoded by I6I72_RS09085 [I6I72_09085]. Rhea 14633, 14634; MetaNetX MNXR101802.
- Sodium (na1_e) -> Sodium (na1_c) in the default. Sodium transport (uniport), encoded by I6I72_RS06300 [I6I72_06300]. Rhea 34963, 34964; MetaNetX MNXR101804.
- H+ (h_e) + Sodium (na1_c) -> H+ (h_c) + Sodium (na1_e) in the default. Sodium proton antiporter  HNA is 11, encoded by I6I72_RS08760 [I6I72_08760] or I6I72_RS09140 [I6I72_09140] or I6I72_RS09155 [I6I72_09155] or I6I72_RS09160 [I6I72_09160] or I6I72_RS12005 [I6I72_12005]. Rhea 29419, 29420; MetaNetX MNXR101803.
- 2 H+ (h_e) + Sodium (na1_c) -> 2 H+ (h_c) + Sodium (na1_e) in the default. Sodium proton antiporter (H:NA is 2), encoded by I6I72_RS09160 [I6I72_09160] or (I6I72_RS09140 [I6I72_09140] and I6I72_RS12005 [I6I72_12005] and I6I72_RS12010 [I6I72_12010]). Rhea 29251, 29252; MetaNetX MNXR101915.
- H+ + Ammonia <-> Ammonium in the default. Ammomnium proton dissociation, spontaneous (no gene). MetaNetX MNXR101948.
- Ammonium (nh4_e) <-> Ammonium (nh4_c) in the default. Ammonia reversible transport, encoded by I6I72_RS12035 [I6I72_12035]. Rhea 28747, 28748; MetaNetX MNXR101950.
- Ammonium (nh4_e) <-> Ammonium (nh4_p) in the default. Ammonia transport via diffusion (extracellular to periplasm), spontaneous (no gene). Rhea 28747, 28748; MetaNetX MNXR101950.
- Ammonium (nh4_p) <-> Ammonium (nh4_c) in the default. Ammonia reversible transport (periplasm), spontaneous (no gene). Rhea 28747, 28748; MetaNetX MNXR101950.
- ATP + H2O + Nickel -> ADP + H+ + Nickel + Phosphate in the default. Nickel transport via ABC system (EC 3.6.3.24), encoded by ftsE [I6I72_03185] or (I6I72_RS10320 [I6I72_10320] and I6I72_RS10795 [I6I72_10795]). Rhea 15557, 15558; MetaNetX MNXR101959.
- Ethanolamine + Reduced FMN + O2 -> Acetaldehyde + FMN C17H19N4O9P + Nitrite + 4 H+ in the default. Nitronate Monooxygenase, encoded by I6I72_RS02370 [I6I72_02370].
- Nitrate (no3_e) <-> Nitrate (no3_p) in the default. Nitrate transport via diffusion (extracellular to periplasm), no gene assigned. Rhea 34923, 34924; MetaNetX MNXR101992.
- H+ + NADH + O2 -> Hydrogen peroxide + NAD+ in the default. NADH oxidase (EC 1.6.3.1, 1.6.3.3), encoded by I6I72_RS03770 [I6I72_03770]. Rhea 11264, 11265; KEGG R07171; MetaNetX MNXR102010.
- O-Succinylbenzoyl-CoA -> CoA + 1,4-Dihydroxy-2-naphthoate in the default. Naphthoate synthase (EC 4.1.3.36), encoded by I6I72_RS07990 [I6I72_07990] or I6I72_RS05130 [I6I72_05130]. Rhea 15525, 15526; KEGG R04150; MetaNetX MNXR102012.
- 1,4-Dihydroxy-2-naphthoate + All-trans-Octaprenyl diphosphate -> 2-Demethylmenaquinone 8 + CO2 + 2 H+ + Diphosphate in the default. 1,4-dihydroxy-2-naphthoate octaprenyltransferase, encoded by I6I72_RS05175 [I6I72_05175]. MetaNetX MNXR97406.
- 2-Demethylmenaquinone 8 + S-Adenosyl-L-methionine + H+ -> S-Adenosyl-L-homocysteine + Menaquinol 8 in the default. S-adenosylmethione:2-demthylmenaquinone methyltransferase (menaquinone 8), encoded by I6I72_RS05090 [I6I72_05090]. MetaNetX MNXR95822.